Charcot-Marie-Tooth disease, Type 2I
Organism: Homo sapiens
Source: DisGeNet, disease

Members (2):
- HSPB8, MPZ